Tricarboxylic acid cycle in Staphylococcus aureus (strain Newman)

Class: Carbohydrate metabolism

Sub-pathway: succinate from succinyl-CoA (ligase route)
Step 1 of 1: Succinate--CoA ligase [ADP-forming] subunit beta, gene sucC (NWMN_1155), UniProt A6QGE5, EC 6.2.1.5
  succinyl-CoA + ADP + phosphate => succinate + ATP + CoA [RHEA:17661]
  succinyl-CoA + GDP + phosphate => GTP + succinate + CoA [RHEA:22120]
  Cofactors: Mg(2+)
  Function: Succinyl-CoA synthetase functions in the citric acid cycle (TCA), coupling the hydrolysis of succinyl-CoA to the synthesis of either ATP or GTP and thus represents the only step of substrate-level phosphorylation in the TCA. The beta subunit provides nucleotide specificity of the enzyme and binds the substrate succinate, while the binding sites for coenzyme A and phosphate are found in the alpha subunit.
  Evidence for the pathway: by sequence model
